# DIG1 regulon (part 2 of 2)

Organism: Saccharomyces cerevisiae S288c
Source: YEASTRACT+
Targets: 3193 genes: 0 with DNA binding evidence, 3193 with expression evidence, 0 with both
Sign: positive means that the factor raises the gene's expression

MDM32, SMP3, RPB2, PDR5, PET123, MTR10, YRR1, GLN4, LCB4, YRM1, ALE1, SER1, TUF1, MRM1, HIS3, DED1, NOC2, RET1, ODC2, MCP1, WTM2, KIN4, MET7, PUS7, ENV9,
GCD1, PNT1, PAC1, VPH1, YTM1, RRP36, YPK9, RRS1, TIM18, YOR302W, CPA1, MCH5, SLY41, SNU66, NOP58, DGK1, FAA1, LDB19, PRO2, MYO2, PDR10, MRS2, ALA1, KRE5, TEA1,
RPA43, RPA190, YOR342C, CIN1, MSC6, GDS1, VTS1, PDE2, PRT1, MRS6, GPB1, NUD1, AMF1, FRE5, FDH1, FEX1, SAM4, MDL2, DIM1, DIP5, YPL264C, FUM1, CLN2, YAH1, YPL245W,
HUT1, VMA11, FAS2, USV1, NEW1, GRE1, FMP40, FLC1, RPL1A, BMS1, NIP7, RKM1, TYW1, PGC1, YIG1, RPL7B, GUP2, POS5, MRN1, RTT10, PPQ1, MRPL40, COX10, CDC60, PEP4,
NOP53, KES1, POC4, RPL33A, GIP3, ISU1, COX11, RPL5, TBF1, NAN1, KAP120, DBP1, MRP51, MSD1, FMP30, ELP4, MSY1, NOG1, SSU1, RPS6A, YDC1, ELP3, RPS9A, YTA6, TIM50,
PDR12, SUR1, LEE1, DIG1, NOP4, PMA2, SRL4, SVL3, ERG10, MET12, RAD1, SWI1, HST2, RRP12, NCR1, CIT3, AIM45, RPA135, TIF6, YME1, YPR027C, HTS1, GLN1, VMA13, TIF5,
PUF2, MSF1, TAH18, ATG11, YMC1, FCY1, TKL1, YPR089W, RPL11A, FHL1, GLD1, RPC40, MRD1, PIS1, RGC1, MRI1, THI22, AXL1, ANT1, RRP9, MEP3, NOC4, ASN1, YPR147C, NCE102,
TPO3, KRE6, TIF3, JIP5, BET2, GDB1, OPT2, YPR196W, YPR203W, HRA1, SNR84, SNR87, GDH3, BDH2, BDH1, CNE1, FLC2, GEM1, GCV3, ERV46, CLN3, RBG1, FUN12, DRS2, MAK16,
FUN26, CCR4, FUN30, PSK1, TPD3, SWD1, RFA1, ADE1, SRO77, RTG3, SFT2, ATP1, BNA4, RPL23A, HOI1, CDC27, YBL081W, NUP170, ATG8, ILS1, RPS8A, AST1, UBP13, SEF1, PTC3,
MOH1, EDE1, COR1, FUI1, URA7, YBL036C, NCL1, PIM1, RFT1, FMT1, SCT1, UTP20, HTA2, HTB2, COQ1, UGA2, KAP104, GAL10, FUR4, RPL4A, HMT1, CSG2, SCO1, FAT1, QDR3,
TCM62, YRO2, TRM7, ECM2, BAP2, TAT1, PFF1, MIS1, RPL19A, AAC3, YBR085C-A, POL30, TOK1, ARG3, IML2, PRY3, NET1, PSF2, ARG2, UTP18, MPM1, COA3, NUP82, BNA3, TIM54,
MTR4, GYP6, NSP1, NUP192, HCA4, RDN25-2, YDR169C-A, YDR261C-C, LYS20, YHL015W-A, RDN5-6, YKL068W-A, YLR156C-A, LYS21, YLR154C-G, RRT15, YLR285C-A, CMC4, YNL277W-A, YOR376W-A, TRT2, AAP1, SNR24, SNR31, SNR44,
SNR6, SNR67, SUP19, YCL020W, YNCG0004W, YNCG0046W, RDT1, RDN5-2, RDN5-3

RNA-seq analysis - TF Over-expression vs WT (indirect evidence; Cromie 2017, PMID 28673928). Strain F45. Condition: Yeast cultures were grown in synthetic (SM) or rich (YP) medium to OD 600 of 1.0. Genes negatively regulated (1466):
NHP6B, YBR090C, PHO3, PHO5, PBY1, RXT2, MMS4, FES1, EXO84, SIF2, YSA1, MUD1, HSL7, YBR138C, TBS1, CNS1, SLI15, AMN1, YSY6, POP7, SSE2, NPL4, UMP1, DTR1, SMP1,
NTC20, AIM4, BEM1, DER1, LDH1, KTR3, YBR225W, SWC5, PBP2, DAD3, ISW1, RRT2, SRB6, MTC4, RCF3, RGD1, MIC12, YPT10, SDH8, DPB3, SAF1, BSD2, PHO89, COS2, VAC17,
FYV5, PRD1, PEX34, KAR4, PBN1, APA1, SPS22, POF1, MGR1, PDI1, GID7, GRX1, MXR2, STE50, FUS1, HBN1, YCL021W-A, RER1, YCR001W, CDC10, RVS161, HTL1, RIM1, BUD5, MATALPHA2,
ACL1, TAH1, RAD18, AHC2, TRX3, CSM1, ABP1, CDC50, OCA4, GIT1, YCR102C, ADH7, COS7, THI13, AAD4, LRG1, GYP7, MFG1, OST4, PTP1, HO, ASF2, SEC31, INH1, YDL177C,
GID12, UGX2, CLB3, MSH5, LDB17, YDL144C, BPL1, ARF2, RDI1, RPL41B, SRF1, STF1, RPP1B, VCX1, PCL2, HNT1, YDL124W, YFH1, IWR1, YDL114W, ATG20, TMA17, PHO2, BUG1, SNU23,
RPN6, SRP14, YDL085C-A, NDE2, CBS1, UBC9, RPS29B, SLC1, KNH1, NPC2, GPD1, YDL012C, GRX6, YDL009C, APC11, RPT2, ATP16, NHP10, RCR2, MAF1, YDR010C, PSF1, ATG31, NRG1, EMC10,
UBC5, AIM7, FMP16, PAA1, SNF11, RAD55, SED1, SHU2, AFR1, SSS1, UBC13, MSH6, BMH2, TVP15, YDR114C, TMA64, DPB4, KIN1, MTC5, FIN1, RUB1, SWI5, ENT5, RPA14, YDR157W,
NBP2, CWC15, CDC37, STB3, HSP42, SCC2, PLP1, CAB5, VPS64, SPC19, MSS4, YDR209C, AHA1, SPR28, CRF1, HTB1, SIR4, TRS23, YDR248C, PAM1, CHL4, HSP78, SWM1, EXG2, DON1,
ZIP1, CPR5, HNT2, GIC2, PIB1, IPK1, YFT2, SWA2, DAD4, TIM11, PEP7, UBX5, MRX8, CNL1, GGA1, EAF1, SEM1, KEI1, FRQ1, PHO92, ATP17, RGA2, SDH6, ATO3, MUS81,
RVS167, IAT4, RPT3, NCB2, DIT2, MRP20, DFM1, DYN2, LRS4, YDR444W, YHP1, TFB3, MFA1, STP1, SDC1, YDR476C, DIG2, VPS60, SEC20, LPP1, GIN4, SMT3, SDH7, EMI1, GRX2,
FPR2, QCR7, HSP31, FIT1, FDC1, YEL077C, YEL073C, RMD6, HPA3, PRB1, SOM1, HHY1, IES6, GDA1, YEF1, CYC7, RAD23, SNU13, YEL023C, EAF5, GTT3, IRC22, NOP16, PMI40, YER010C,
TIR1, PRE1, FAA2, SPC25, SBH2, GPA2, PRO3, YAT2, GAL83, SMB1, CHZ1, YPT31, FIR1, YER034W, EDC2, PHM8, HVG1, YER039C-A, GLN3, MXR1, ERG28, SPO73, ISD11, PIC2, RPL34A,
HMF1, PET117, PCL6, THO1, RGI1, VTC1, YOS1, GET2, YER084W, SBH1, PTC2, IES5, TSC11, SSA4, RTT105, SCS2, YER135C, RTR1, DDI1, UBP5, LSM5, OXA1, BEM2, BUR6, SPT2,
GCG1, DNF1, DMC1, ISC10, TOG1, PUG1, YER186C, YFL068W, COS4, SNZ3, THI5, EMP47, RGD2, FMP32, LAM5, YPT1, MOB2, HAC1, STE2, GAT1, PAU5, SMX2, GNA1, IES1, HXT10,
AUA1, WWM1, MSH4, DEG1, YPI1, FAR7, DCV1, IGD1, FAB1, ULI1, QCR6, YFR035C, CDC26, OSW7, ERJ5, KEG1, IRC6, DUG1, CNN1, KGD4, RPN12, HXK1, VEL1, MNT2, ADH4,
RMR1, HAP2, SEC15, EMC4, YGL230C, OST5, MTC3, EDC1, MDM34, KIP3, YPT32, YGL204C, YIP4, RPS26A, YGL185C, GTS1, ATG1, HUR1, SUT1, LYS5, PCL10, GPG1, YGL118C, CDC20, MLC1,
ARC1, LIF1, MMS2, LCL3, YGL081W, MPC1, HSF1, AFT1, NPY1, DUO1, RAD6, PRM8, TYW3, TIF4632, RPT6, ALG13, RIM8, RNA15, OCH1, PNC1, HOP2, AGA2, PIB2, ALK1, SCL1,
MPO1, RPN14, EFM5, ECT1, STF2, SNU71, MSB2, THG1, POP6, YGR039W, KSS1, MTE1, TFC4, RSC1, LST7, SPR3, GID10, PAC10, TWF1, PRP31, DBF2, GTF1, VMA21, YGR127W, PEX4,
PRE9, LSB1, VPS62, BTN2, THI4, ECL1, YGR153W, PTI1, GTR2, CLC1, PEX35, OKP1, XKS1, FYV8, YCH1, MVB12, TRX2, YGR210C, ZPR1, SLI1, RTA1, PET54, HSV2, BNS1, YGR237C,
KEL2, LSC2, CPD1, SOL4, RIE1, PUP2, ENO1, GND2, RAD2, HUA1, SLH1, SCW4, BGL2, ERV29, PAU12, COS6, ARN2, VMR1, SBP1, GUT1, WSC4, AIM17, APM2, HSE1, OSH7,
STP2, DIA4, VPS29, ARD1, THR1, VMA16, SLT2, PIH1, NEL1, VMA10, SRB2, DOG2, DOG1, CUP1-1, CUP1-2, CPR2, VMA22, PCL5, PPE1, RTC3, PAL2, SBE22, GRE3, CDC12, ERP5,
DMA1, LSM12, IGO2, YCK1, SPL2, ARO9, YHR138C, YHR140W, CHS7, SPO12, LIN1, REC104, PEX18, ATG7, FMO1, OYE2, YHR180W, RGD3, SSP1, PFS1, GPI16, EGD2, AIM46, CRG1, YHR219W,
YIL177C, SOA1, POT1, BNR1, AIM20, NDC80, TPM2, CSM2, AYR1, SIM1, POG1, RPI1, RHO3, PRM5, MOB1, YIL086C, HOP1, RNR3, FIS1, YRB2, ARC15, RGI2, MMF1, DFG10, PKP1,
GVP36, CST6, CAP2, EMC5, BAR1, TIR3, DOT5, EST3, FAA3, NAS2, BET1, AIM21, DSN1, YIR016W, MET28, FLO11, SEC11, INA22, MND2, DAL4, HYR1, YJL225C, NCE101, MBB1, RPL39,
GON7, SWI3, RFA3, TOH1, HAL5, TPK1, FMP33, HSP150, CIS3, INO1, SFH5, ROQ1, IRC9, YAK1, GLG2, YJL132W, GZF3, LSB6, CHS6, MAD3, VTC4, COX16, PRE3, SUI2, CAL4,
PEX39, ESS1, REC107, LSM8, SSC1, TAH11, CYC1, ISY1, YJR056C, APS2, PTK2, MNN14, RFC2, MOG1, CDC11, EAF6, TMH11, STE18, GRR1, BUD4, FIP1, YUH1, LIH1, NNF1, TDA4,
ILM1, EFM3, YJR142W, DAN1, DAN4, THI11, FRE2, COS9, YRA2, STE6, ADD66, EAP1, YKT6, SDS22, CNB1, MTR2, ASH1, COY1, STE3, MRPL38, ELF1, RCN1, GPM1, DBR1, MRP8,
RCI50, MYO3, PGM1, YPK1, SRP21, DGR2, SBA1, PRR1, GFA1, APE1, YKL102C, MTC2, CWP2, CWP1, YJU2, SRX1, MUD2, LHS1, YET1, YKL063C, CSE4, ANR2, MMO1, PHD1, SPC42,
AIM26, SKA1, CDC16, MFI2, HCS1, ATP7, ARC19, CAP1, SFT1, DID4, MET14, PAP1, MEH1, FOX2, TOF2, PRY2, IRS4, VPS51, SET3, DAL80, DID2, YKR045C, GLG1, KTR2, SIS2,
YKR073C, YKR075C, ECM4, TGL4, PXL1, SRL3, ESL2, FLO10, VBA5, YLL053C, COF1, LDB18, ATG10, SSA2, EMC6, TEN1, LOT6, YLR012C, IRC25, SNF7, SED5, COX12, AFB1, NFG1, TRX1,
IES3, OSW2, PER33, XYL2, BOS1, SIC1, RAX2, HRT3, ICT1, MIM2, APC9, LCL2, REX3, AHP1, CCW12, TML25, SRN2, YPS1, YPS3, YLR122C, YLR126C, DCN1, ACE2, USB1, TIS11,
RKM5, SMD3, STM1, RNH203, PUS5, DPH5, IDP2, RFX1, RPL37A, MMR1, NCW2, PBA1, YKE2, QRI5, HMX1, ENT2, PNP1, CLB4, ATG38, CRR1, FRE1, CPR6, COA4, MSC3, CDC42,
IRC20, SSP120, SYM1, LCB5, VPS63, TMA7, DCS1, YCS4, SMD2, RSO55, PUT7, ECI1, RPS30A, GCD7, SEC72, GSP1, ATP14, YHC1, ECM38, UBC12, CDA1, CDA2, BUD6, CWC24, TMA10,
VRP1, GAS2, CIS1, LUG1, BUD8, ATG33, YLR358C, VPS38, ARC18, SEC61, CCW14, COX8, BLS1, BER1, PUN1, VPS36, TDA5, ATG23, CNA1, DIF1, CAR2, LSM3, RPL6B, SST2, YLR456W,
YLR460C, COS3, YML131W, ERO1, COX14, TUB3, YML119W, TAF8, ZDS2, YML108W, CUE4, TSL1, RAD10, GIM5, ALO1, ATP18, CFF1, RPL6A, TCB3, TEM1, SML1, SPC2, CYB2, SUR7, RAD52,
TSA1, ERG6, YPT7, CDC5, AIM34, MVP1, ADI1, HXT2, PEX9, UBC7, RSF1, HOF1, YET2, MCM1, STB2, SEN15, KAR5, TVP18, ABF2, IRC21, SDD2, YMR084W, YMR085W, YMR090W, SRT1,
SPG4, MYO5, MED11, NCW1, PKR1, EPO1, JLP2, REC114, ERG29, GAT2, YMR141C, IMP1, CVM1, HLJ1, INP2, ALD2, DDR48, SIP18, CTL1, SSO2, ADD37, RTP1, HSC82, SGS1, GYL1,
VTI1, CIK1, CLN1, MGL2, SCJ1, FSH2, MRPL44, FUS2, RNH1, TAF9, COA6, GTO3, HOR7, COX7, YMR262W, CUE1, YMR265C, RSN1, ZDS1, GPI12, GOT1, LIP1, DYN3, YME2, ADH2,
UBP15, SCW10, PRE5, DIA1, YMR316C-A, COS1, THI12, KRE1, HXT14, DAL82, TRF5, RFC3, CUS2, WSC2, HCH1, GOR1, IST1, LTO1, ATX1, RTC4, NRD1, VPS75, CWC25, SUI1, YNL234W,
ELA1, JJJ1, ATG4, RRG9, VID27, MRX7, YNL208W, RTT106, SPS18, SLZ1, YNL193W, CHS1, SWT21, MDG1, IBD2, ASI2, IGO1, GIM3, INN1, PGA2, ALF1, LSM7, MFA2, FYV6, CPT1,
TOM70, DMA2, YAF9, OCA1, PHO23, RPS7B, APP1, YNL092W, RHO2, TCB2, SNN1, END3, SAL1, TPM1, NIS1, FKH2, MTQ1, YNL058C, OCA2, MSG5, SLM2, YIP3, BOP3, BDP1, HHT2,
ARK1, PBI2, SPO1, SIS1, LST8, PET8, ATO2, CSE2, RCF2, CPR8, SSK2, PPG1, ARC35, ZRG17, AGA1, TRM112, MNT4, YNR068C, BSC5, PAU6, YOL159C-A, CSS3, ZPS1, MED7, HRT1,
YOL131W, VPS68, HRP1, PTH4, SKM1, MSB4, MDY2, SHR5, ZEO1, INO4, MHF1, ATG34, ATG19, ATP19, SDH5, NBA1, NUF2, GSH2, NTG2, RPS15, PRE6, OPI10, SIL1, GAS5, MIM1,
TOS7, CMK2, IRC10, HTZ1, MDM12, COQ10, RPB11, YSP3, DNL4, SGT2, TIR2, YOR015W, YOR019W, HSP10, HST3, BUB3, PEP12, CUE5, STD1, ASE1, LPL1, YOR062C, MSA1, VPS5, DIA2,
WHI5, VPS21, PTC5, YOR097C, OST2, TRS33, PFY1, CAT5, IAH1, RGA1, YOR131C, VPS17, SFL1, MRPL23, ISN1, PUP1, DDP1, MED4, HEM15, MPC54, SYC1, DCI1, GSP2, MSB1, LIP5,
MCA1, BFR1, PTP2, SPR2, AIM41, RCN2, IRC13, DFR1, HES1, YOR238W, SRL1, CLP1, OSW1, HNT3, RBL2, HUA2, RDL1, MPD1, YOR289W, SNF2, YOR292C, YOR296W, MUM3, MBF1, BUD7,
RAX1, BIL1, SPS4, YOR314W, SFG1, FRT1, SNC2, YOR343C, TYE7, REV1, TFB6, SNX3, SCP1, NDD1, RDR1, FRE3, FIT2, FIT3, YOR385W, YOR387C, YOR389W, HSP33, ERR1, HSP32, YPL278C,
YPL277C, ATP15, KAR9, CUB1, APM1, THI21, VIK1, GYP5, YPL247C, IQG1, CIN2, HSP82, NSL1, SSO1, ETL1, PRM3, MF(ALPHA)1, CBC2, OYE3, DAP1, MRX4, SVS1, YPL162C, PET20, AIM44,
KIP2, RRD2, PRP46, ATG5, PPT2, PXA1, FRK1, TAF14, RNY1, YPL113C, YPL088W, SEC16, YPL071C, YPL068C, LCL1, LGE1, ARL3, VPS16, YFS1, ULP1, VTC3, CTF19, IRC15, RQC2, CHL1,
AEP3, LSP1, ULA1, PDH1, HAL1, REC8, CMR3, YPR015C, DSS4, ATP20, EAF3, CCL1, ATH1, YOP1, ERV2, IRC16, RPL43A, MCM16, MAK3, NOT5, LTP1, OPY2, YPR078C, GRS2, DIB1,
MDM36, YPR084W, ASA1, RDS3, TMH18, YPR099C, SNT309, PRE2, YTH1, CLB2, YLH47, YPR127W, SCD6, MSS18, SUE1, URN1, MAY24, CUR1, RHO1, MRP2, BSP1, YPR172W, VPS4, CSA1, AOS1,
SMX3, DPM1, MLC2, QCR2, AQY1, HPA2, YPR195C, ARR3, BOL3, BOL1, CDC19, FUN19, SNC1, FRT2, SAW1, LDS1, NTG1, SYN8, DEP1, CYS3, SWC3, FUN14, SSA1, BUD14, KIN3,
PAU7, YAT1, YAR064W, YAR068W, PHO11, YBL113C, PAU9, MIX23, SCS22, MAP2, SSA3, PRX1, YEL1, IAI11, PTH2, SEC17, PRE7, ERD2, APL3, STU1, SHE1, YBL029C-A, YBL029W, LSM2, RRN10,
MCM2, HAP3, FUS3, LAA2, RER2, GPI18, RCR1, FLR1, HHT1, MNN2, GAL7, CHS3, ETR1, CHS2, FIG1, GIP1, RFS1, YBR053C, MRX18, MUM2, TSC3, YBR062C, NRG2, TIP1, ALG14,
HSP26, ECM8, SLM4, ECM33, UBC4, TEC1, TAX4, PRY1, ICS3, JEM1, DLS1, IKS1, ZAP1, LOG1, TDH1, RTT101, LOH1, IRC18, SNX4, TAD2, KAR2, BET4, MAD2, ECM19, COQ21,
YCL012C, EGO2, YDR003W-A, YDR034C-D, PCC1, YDR034C-C, YDR098C-B, YDR210W-A, IMP21, YER053C-A, YER078W-A, YER188C-A, YGR161C-D, RUF5-2, YGR240C-A, YHL048C-A, YHR007C-A, NBL1, CMI7, DPI8, MCO6, LSO1, LLP1, YLR157C-B, YKL096C-B,
HSK3, YLR264C-A, DPA10, YLR361C-A, YMR045C, YSF3, GIP2, VMA9, AMK1, MCO10, YOR142W-B, YOR192C-A, YOR343W-B, YOR343W-A, YOR394C-A, SPO24, YAR035C-A, MNC1, YJL047C-A, 15S_RRNa, 21S_RRNa, SNR40, SUF6, SUF7, SUS1,
YDR210C-D, YDR210W-B, YDR261C-D, YDR261W-A, YDR261W-B, YGR161W-A, YGR161W-B, YHR213W-B, YOR192C-B, YOR192C-C, YNCO0029C, YNCP0008C, YNCO0016W, YNCD0008W, YNCJ0029W, YNCN0017W, RPR1, SCR1, MIN6, YBL100W-C, ADF1, ICR1, PWR1, RUF20, RUF21,
WIP1, FMP49, MIN7, CMI8, YER145C-A, DPC13, YGL194C-A, DPC7, YLR146W-A, YPR145C-A, YPR170W-B, RUF5-1, YHR054C-B, YKL104W-A, YHR052C-B, YMR008C-A

RNA-seq analysis - TF Over-expression vs WT (indirect evidence; Cromie 2017, PMID 28673928). Strain F45. Condition: 4 days of growth on YPD (with 2% glucose plus G418 to maintain plasmid selection) plates at 30 °C. Transcription factor gene overexpression. Genes negatively regulated (1466):
NHP6B, YBR090C, PHO3, PHO5, PBY1, RXT2, MMS4, FES1, EXO84, SIF2, YSA1, MUD1, HSL7, YBR138C, TBS1, CNS1, SLI15, AMN1, YSY6, POP7, SSE2, NPL4, UMP1, DTR1, SMP1,
NTC20, AIM4, BEM1, DER1, LDH1, KTR3, YBR225W, SWC5, PBP2, DAD3, ISW1, RRT2, SRB6, MTC4, RCF3, RGD1, MIC12, YPT10, SDH8, DPB3, SAF1, BSD2, PHO89, COS2, VAC17,
FYV5, PRD1, PEX34, KAR4, PBN1, APA1, SPS22, POF1, MGR1, PDI1, GID7, GRX1, MXR2, STE50, FUS1, HBN1, YCL021W-A, RER1, YCR001W, CDC10, RVS161, HTL1, RIM1, BUD5, MATALPHA2,
ACL1, TAH1, RAD18, AHC2, TRX3, CSM1, ABP1, CDC50, OCA4, GIT1, YCR102C, ADH7, COS7, THI13, AAD4, LRG1, GYP7, MFG1, OST4, PTP1, HO, ASF2, SEC31, INH1, YDL177C,
GID12, UGX2, CLB3, MSH5, LDB17, YDL144C, BPL1, ARF2, RDI1, RPL41B, SRF1, STF1, RPP1B, VCX1, PCL2, HNT1, YDL124W, YFH1, IWR1, YDL114W, ATG20, TMA17, PHO2, BUG1, SNU23,
RPN6, SRP14, YDL085C-A, NDE2, CBS1, UBC9, RPS29B, SLC1, KNH1, NPC2, GPD1, YDL012C, GRX6, YDL009C, APC11, RPT2, ATP16, NHP10, RCR2, MAF1, YDR010C, PSF1, ATG31, NRG1, EMC10,
UBC5, AIM7, FMP16, PAA1, SNF11, RAD55, SED1, SHU2, AFR1, SSS1, UBC13, MSH6, BMH2, TVP15, YDR114C, TMA64, DPB4, KIN1, MTC5, FIN1, RUB1, SWI5, ENT5, RPA14, YDR157W,
NBP2, CWC15, CDC37, STB3, HSP42, SCC2, PLP1, CAB5, VPS64, SPC19, MSS4, YDR209C, AHA1, SPR28, CRF1, HTB1, SIR4, TRS23, YDR248C, PAM1, CHL4, HSP78, SWM1, EXG2, DON1,
ZIP1, CPR5, HNT2, GIC2, PIB1, IPK1, YFT2, SWA2, DAD4, TIM11, PEP7, UBX5, MRX8, CNL1, GGA1, EAF1, SEM1, KEI1, FRQ1, PHO92, ATP17, RGA2, SDH6, ATO3, MUS81,
RVS167, IAT4, RPT3, NCB2, DIT2, MRP20, DFM1, DYN2, LRS4, YDR444W, YHP1, TFB3, MFA1, STP1, SDC1, YDR476C, DIG2, VPS60, SEC20, LPP1, GIN4, SMT3, SDH7, EMI1, GRX2,
FPR2, QCR7, HSP31, FIT1, FDC1, YEL077C, YEL073C, RMD6, HPA3, PRB1, SOM1, HHY1, IES6, GDA1, YEF1, CYC7, RAD23, SNU13, YEL023C, EAF5, GTT3, IRC22, NOP16, PMI40, YER010C,
TIR1, PRE1, FAA2, SPC25, SBH2, GPA2, PRO3, YAT2, GAL83, SMB1, CHZ1, YPT31, FIR1, YER034W, EDC2, PHM8, HVG1, YER039C-A, GLN3, MXR1, ERG28, SPO73, ISD11, PIC2, RPL34A,
HMF1, PET117, PCL6, THO1, RGI1, VTC1, YOS1, GET2, YER084W, SBH1, PTC2, IES5, TSC11, SSA4, RTT105, SCS2, YER135C, RTR1, DDI1, UBP5, LSM5, OXA1, BEM2, BUR6, SPT2,
GCG1, DNF1, DMC1, ISC10, TOG1, PUG1, YER186C, YFL068W, COS4, SNZ3, THI5, EMP47, RGD2, FMP32, LAM5, YPT1, MOB2, HAC1, STE2, GAT1, PAU5, SMX2, GNA1, IES1, HXT10,
AUA1, WWM1, MSH4, DEG1, YPI1, FAR7, DCV1, IGD1, FAB1, ULI1, QCR6, YFR035C, CDC26, OSW7, ERJ5, KEG1, IRC6, DUG1, CNN1, KGD4, RPN12, HXK1, VEL1, MNT2, ADH4,
RMR1, HAP2, SEC15, EMC4, YGL230C, OST5, MTC3, EDC1, MDM34, KIP3, YPT32, YGL204C, YIP4, RPS26A, YGL185C, GTS1, ATG1, HUR1, SUT1, LYS5, PCL10, GPG1, YGL118C, CDC20, MLC1,
ARC1, LIF1, MMS2, LCL3, YGL081W, MPC1, HSF1, AFT1, NPY1, DUO1, RAD6, PRM8, TYW3, TIF4632, RPT6, ALG13, RIM8, RNA15, OCH1, PNC1, HOP2, AGA2, PIB2, ALK1, SCL1,
MPO1, RPN14, EFM5, ECT1, STF2, SNU71, MSB2, THG1, POP6, YGR039W, KSS1, MTE1, TFC4, RSC1, LST7, SPR3, GID10, PAC10, TWF1, PRP31, DBF2, GTF1, VMA21, YGR127W, PEX4,
PRE9, LSB1, VPS62, BTN2, THI4, ECL1, YGR153W, PTI1, GTR2, CLC1, PEX35, OKP1, XKS1, FYV8, YCH1, MVB12, TRX2, YGR210C, ZPR1, SLI1, RTA1, PET54, HSV2, BNS1, YGR237C,
KEL2, LSC2, CPD1, SOL4, RIE1, PUP2, ENO1, GND2, RAD2, HUA1, SLH1, SCW4, BGL2, ERV29, PAU12, COS6, ARN2, VMR1, SBP1, GUT1, WSC4, AIM17, APM2, HSE1, OSH7,
STP2, DIA4, VPS29, ARD1, THR1, VMA16, SLT2, PIH1, NEL1, VMA10, SRB2, DOG2, DOG1, CUP1-1, CUP1-2, CPR2, VMA22, PCL5, PPE1, RTC3, PAL2, SBE22, GRE3, CDC12, ERP5,
DMA1, LSM12, IGO2, YCK1, SPL2, ARO9, YHR138C, YHR140W, CHS7, SPO12, LIN1, REC104, PEX18, ATG7, FMO1, OYE2, YHR180W, RGD3, SSP1, PFS1, GPI16, EGD2, AIM46, CRG1, YHR219W,
YIL177C, SOA1, POT1, BNR1, AIM20, NDC80, TPM2, CSM2, AYR1, SIM1, POG1, RPI1, RHO3, PRM5, MOB1, YIL086C, HOP1, RNR3, FIS1, YRB2, ARC15, RGI2, MMF1, DFG10, PKP1,
GVP36, CST6, CAP2, EMC5, BAR1, TIR3, DOT5, EST3, FAA3, NAS2, BET1, AIM21, DSN1, YIR016W, MET28, FLO11, SEC11, INA22, MND2, DAL4, HYR1, YJL225C, NCE101, MBB1, RPL39,
GON7, SWI3, RFA3, TOH1, HAL5, TPK1, FMP33, HSP150, CIS3, INO1, SFH5, ROQ1, IRC9, YAK1, GLG2, YJL132W, GZF3, LSB6, CHS6, MAD3, VTC4, COX16, PRE3, SUI2, CAL4,
PEX39, ESS1, REC107, LSM8, SSC1, TAH11, CYC1, ISY1, YJR056C, APS2, PTK2, MNN14, RFC2, MOG1, CDC11, EAF6, TMH11, STE18, GRR1, BUD4, FIP1, YUH1, LIH1, NNF1, TDA4,
ILM1, EFM3, YJR142W, DAN1, DAN4, THI11, FRE2, COS9, YRA2, STE6, ADD66, EAP1, YKT6, SDS22, CNB1, MTR2, ASH1, COY1, STE3, MRPL38, ELF1, RCN1, GPM1, DBR1, MRP8,
RCI50, MYO3, PGM1, YPK1, SRP21, DGR2, SBA1, PRR1, GFA1, APE1, YKL102C, MTC2, CWP2, CWP1, YJU2, SRX1, MUD2, LHS1, YET1, YKL063C, CSE4, ANR2, MMO1, PHD1, SPC42,
AIM26, SKA1, CDC16, MFI2, HCS1, ATP7, ARC19, CAP1, SFT1, DID4, MET14, PAP1, MEH1, FOX2, TOF2, PRY2, IRS4, VPS51, SET3, DAL80, DID2, YKR045C, GLG1, KTR2, SIS2,
YKR073C, YKR075C, ECM4, TGL4, PXL1, SRL3, ESL2, FLO10, VBA5, YLL053C, COF1, LDB18, ATG10, SSA2, EMC6, TEN1, LOT6, YLR012C, IRC25, SNF7, SED5, COX12, AFB1, NFG1, TRX1,
IES3, OSW2, PER33, XYL2, BOS1, SIC1, RAX2, HRT3, ICT1, MIM2, APC9, LCL2, REX3, AHP1, CCW12, TML25, SRN2, YPS1, YPS3, YLR122C, YLR126C, DCN1, ACE2, USB1, TIS11,
RKM5, SMD3, STM1, RNH203, PUS5, DPH5, IDP2, RFX1, RPL37A, MMR1, NCW2, PBA1, YKE2, QRI5, HMX1, ENT2, PNP1, CLB4, ATG38, CRR1, FRE1, CPR6, COA4, MSC3, CDC42,
IRC20, SSP120, SYM1, LCB5, VPS63, TMA7, DCS1, YCS4, SMD2, RSO55, PUT7, ECI1, RPS30A, GCD7, SEC72, GSP1, ATP14, YHC1, ECM38, UBC12, CDA1, CDA2, BUD6, CWC24, TMA10,
VRP1, GAS2, CIS1, LUG1, BUD8, ATG33, YLR358C, VPS38, ARC18, SEC61, CCW14, COX8, BLS1, BER1, PUN1, VPS36, TDA5, ATG23, CNA1, DIF1, CAR2, LSM3, RPL6B, SST2, YLR456W,
YLR460C, COS3, YML131W, ERO1, COX14, TUB3, YML119W, TAF8, ZDS2, YML108W, CUE4, TSL1, RAD10, GIM5, ALO1, ATP18, CFF1, RPL6A, TCB3, TEM1, SML1, SPC2, CYB2, SUR7, RAD52,
TSA1, ERG6, YPT7, CDC5, AIM34, MVP1, ADI1, HXT2, PEX9, UBC7, RSF1, HOF1, YET2, MCM1, STB2, SEN15, KAR5, TVP18, ABF2, IRC21, SDD2, YMR084W, YMR085W, YMR090W, SRT1,
SPG4, MYO5, MED11, NCW1, PKR1, EPO1, JLP2, REC114, ERG29, GAT2, YMR141C, IMP1, CVM1, HLJ1, INP2, ALD2, DDR48, SIP18, CTL1, SSO2, ADD37, RTP1, HSC82, SGS1, GYL1,
VTI1, CIK1, CLN1, MGL2, SCJ1, FSH2, MRPL44, FUS2, RNH1, TAF9, COA6, GTO3, HOR7, COX7, YMR262W, CUE1, YMR265C, RSN1, ZDS1, GPI12, GOT1, LIP1, DYN3, YME2, ADH2,
UBP15, SCW10, PRE5, DIA1, YMR316C-A, COS1, THI12, KRE1, HXT14, DAL82, TRF5, RFC3, CUS2, WSC2, HCH1, GOR1, IST1, LTO1, ATX1, RTC4, NRD1, VPS75, CWC25, SUI1, YNL234W,
ELA1, JJJ1, ATG4, RRG9, VID27, MRX7, YNL208W, RTT106, SPS18, SLZ1, YNL193W, CHS1, SWT21, MDG1, IBD2, ASI2, IGO1, GIM3, INN1, PGA2, ALF1, LSM7, MFA2, FYV6, CPT1,
TOM70, DMA2, YAF9, OCA1, PHO23, RPS7B, APP1, YNL092W, RHO2, TCB2, SNN1, END3, SAL1, TPM1, NIS1, FKH2, MTQ1, YNL058C, OCA2, MSG5, SLM2, YIP3, BOP3, BDP1, HHT2,
ARK1, PBI2, SPO1, SIS1, LST8, PET8, ATO2, CSE2, RCF2, CPR8, SSK2, PPG1, ARC35, ZRG17, AGA1, TRM112, MNT4, YNR068C, BSC5, PAU6, YOL159C-A, CSS3, ZPS1, MED7, HRT1,
YOL131W, VPS68, HRP1, PTH4, SKM1, MSB4, MDY2, SHR5, ZEO1, INO4, MHF1, ATG34, ATG19, ATP19, SDH5, NBA1, NUF2, GSH2, NTG2, RPS15, PRE6, OPI10, SIL1, GAS5, MIM1,
TOS7, CMK2, IRC10, HTZ1, MDM12, COQ10, RPB11, YSP3, DNL4, SGT2, TIR2, YOR015W, YOR019W, HSP10, HST3, BUB3, PEP12, CUE5, STD1, ASE1, LPL1, YOR062C, MSA1, VPS5, DIA2,
WHI5, VPS21, PTC5, YOR097C, OST2, TRS33, PFY1, CAT5, IAH1, RGA1, YOR131C, VPS17, SFL1, MRPL23, ISN1, PUP1, DDP1, MED4, HEM15, MPC54, SYC1, DCI1, GSP2, MSB1, LIP5,
MCA1, BFR1, PTP2, SPR2, AIM41, RCN2, IRC13, DFR1, HES1, YOR238W, SRL1, CLP1, OSW1, HNT3, RBL2, HUA2, RDL1, MPD1, YOR289W, SNF2, YOR292C, YOR296W, MUM3, MBF1, BUD7,
RAX1, BIL1, SPS4, YOR314W, SFG1, FRT1, SNC2, YOR343C, TYE7, REV1, TFB6, SNX3, SCP1, NDD1, RDR1, FRE3, FIT2, FIT3, YOR385W, YOR387C, YOR389W, HSP33, ERR1, HSP32, YPL278C,
YPL277C, ATP15, KAR9, CUB1, APM1, THI21, VIK1, GYP5, YPL247C, IQG1, CIN2, HSP82, NSL1, SSO1, ETL1, PRM3, MF(ALPHA)1, CBC2, OYE3, DAP1, MRX4, SVS1, YPL162C, PET20, AIM44,
KIP2, RRD2, PRP46, ATG5, PPT2, PXA1, FRK1, TAF14, RNY1, YPL113C, YPL088W, SEC16, YPL071C, YPL068C, LCL1, LGE1, ARL3, VPS16, YFS1, ULP1, VTC3, CTF19, IRC15, RQC2, CHL1,
AEP3, LSP1, ULA1, PDH1, HAL1, REC8, CMR3, YPR015C, DSS4, ATP20, EAF3, CCL1, ATH1, YOP1, ERV2, IRC16, RPL43A, MCM16, MAK3, NOT5, LTP1, OPY2, YPR078C, GRS2, DIB1,
MDM36, YPR084W, ASA1, RDS3, TMH18, YPR099C, SNT309, PRE2, YTH1, CLB2, YLH47, YPR127W, SCD6, MSS18, SUE1, URN1, MAY24, CUR1, RHO1, MRP2, BSP1, YPR172W, VPS4, CSA1, AOS1,
SMX3, DPM1, MLC2, QCR2, AQY1, HPA2, YPR195C, ARR3, BOL3, BOL1, CDC19, FUN19, SNC1, FRT2, SAW1, LDS1, NTG1, SYN8, DEP1, CYS3, SWC3, FUN14, SSA1, BUD14, KIN3,
PAU7, YAT1, YAR064W, YAR068W, PHO11, YBL113C, PAU9, MIX23, SCS22, MAP2, SSA3, PRX1, YEL1, IAI11, PTH2, SEC17, PRE7, ERD2, APL3, STU1, SHE1, YBL029C-A, YBL029W, LSM2, RRN10,
MCM2, HAP3, FUS3, LAA2, RER2, GPI18, RCR1, FLR1, HHT1, MNN2, GAL7, CHS3, ETR1, CHS2, FIG1, GIP1, RFS1, YBR053C, MRX18, MUM2, TSC3, YBR062C, NRG2, TIP1, ALG14,
HSP26, ECM8, SLM4, ECM33, UBC4, TEC1, TAX4, PRY1, ICS3, JEM1, DLS1, IKS1, ZAP1, LOG1, TDH1, RTT101, LOH1, IRC18, SNX4, TAD2, KAR2, BET4, MAD2, ECM19, COQ21,
YCL012C, EGO2, YDR003W-A, YDR034C-D, PCC1, YDR034C-C, YDR098C-B, YDR210W-A, IMP21, YER053C-A, YER078W-A, YER188C-A, YGR161C-D, RUF5-2, YGR240C-A, YHL048C-A, YHR007C-A, NBL1, CMI7, DPI8, MCO6, LSO1, LLP1, YLR157C-B, YKL096C-B,
HSK3, YLR264C-A, DPA10, YLR361C-A, YMR045C, YSF3, GIP2, VMA9, AMK1, MCO10, YOR142W-B, YOR192C-A, YOR343W-B, YOR343W-A, YOR394C-A, SPO24, YAR035C-A, MNC1, YJL047C-A, 15S_RRNa, 21S_RRNa, SNR40, SUF6, SUF7, SUS1,
YDR210C-D, YDR210W-B, YDR261C-D, YDR261W-A, YDR261W-B, YGR161W-A, YGR161W-B, YHR213W-B, YOR192C-B, YOR192C-C, YNCO0029C, YNCP0008C, YNCO0016W, YNCD0008W, YNCJ0029W, YNCN0017W, RPR1, SCR1, MIN6, YBL100W-C, ADF1, ICR1, PWR1, RUF20, RUF21,
WIP1, FMP49, MIN7, CMI8, YER145C-A, DPC13, YGL194C-A, DPC7, YLR146W-A, YPR145C-A, YPR170W-B, RUF5-1, YHR054C-B, YKL104W-A, YHR052C-B, YMR008C-A

Systematic name: YPL049C
Product: Dig1p
